4-hydroxystilbene
Rattus norvegicus, Comparative Toxicogenomics Database, MeSH C064297

4-hydroxystilbene binds to protein:
- Ar (PMID 14565775)
